chromium hexavalent ion (part 7 of 8)
Homo sapiens, Comparative Toxicogenomics Database, MeSH C074702

- [zinc chromate results in increased abundance of chromium hexavalent ion] which results in decreased expression of SLC7A5 mRNA (PMID 38479592)
- [zinc chromate results in increased abundance of chromium hexavalent ion] which results in increased expression of SLC7A8 mRNA (PMID 38479592)
- [zinc chromate results in increased abundance of chromium hexavalent ion] which results in increased expression of SLITRK2 mRNA (PMID 38479592)
- [zinc chromate results in increased abundance of chromium hexavalent ion] which results in increased expression of SLITRK6 mRNA (PMID 38479592)
- [zinc chromate results in increased abundance of chromium hexavalent ion] which results in decreased expression of SLX9 mRNA (PMID 38479592)
- [zinc chromate results in increased abundance of chromium hexavalent ion] which results in increased expression of SMBD1P mRNA (PMID 38479592)
- [zinc chromate results in increased abundance of chromium hexavalent ion] which results in increased expression of SMIM3 mRNA (PMID 38479592)
- [zinc chromate results in increased abundance of chromium hexavalent ion] which results in increased expression of SMPDL3A mRNA (PMID 38479592)
- [zinc chromate results in increased abundance of chromium hexavalent ion] which results in decreased expression of SNCAIP mRNA (PMID 38479592)
- [zinc chromate results in increased abundance of chromium hexavalent ion] which results in increased expression of SNHG1 mRNA (PMID 38479592)
- [zinc chromate results in increased abundance of chromium hexavalent ion] which results in increased expression of SNHG29 mRNA (PMID 38479592)
- [zinc chromate results in increased abundance of chromium hexavalent ion] which results in increased expression of SNHG32 mRNA (PMID 38479592)
- [zinc chromate results in increased abundance of chromium hexavalent ion] which results in increased expression of SNHG5 mRNA (PMID 38479592)
- [zinc chromate results in increased abundance of chromium hexavalent ion] which results in increased expression of SNHG7 mRNA (PMID 38479592)
- [zinc chromate results in increased abundance of chromium hexavalent ion] which results in decreased expression of SNORD138 mRNA (PMID 35101437)
- [zinc chromate results in increased abundance of chromium hexavalent ion] which results in increased expression of SOCS5 mRNA (PMID 38479592)
- SOD1 protein results in decreased susceptibility to chromium hexavalent ion (PMID 21742780)
- SOD2 protein results in decreased susceptibility to chromium hexavalent ion (PMID 21742780)
- [zinc chromate results in increased abundance of chromium hexavalent ion] which results in decreased expression of SOX5 mRNA (PMID 38479592)
- [zinc chromate results in increased abundance of chromium hexavalent ion] which results in decreased expression of SPAG5 mRNA (PMID 38479592)
- [zinc chromate results in increased abundance of chromium hexavalent ion] which results in decreased expression of SPOCD1 mRNA (PMID 38479592)
- [zinc chromate results in increased abundance of chromium hexavalent ion] which results in increased expression of SPRY1 mRNA (PMID 38479592)
- [zinc chromate results in increased abundance of chromium hexavalent ion] which results in increased expression of SPRY2 mRNA (PMID 38479592)
- chromium hexavalent ion results in increased expression of and results in increased phosphorylation of SQSTM1 protein (PMID 30715550)
- chromium hexavalent ion inhibits the reaction [Nickel results in increased phosphorylation of SRC protein] (PMID 19403854)
- [zinc chromate results in increased abundance of chromium hexavalent ion] which results in decreased expression of SRF mRNA (PMID 38479592)
- [zinc chromate results in increased abundance of chromium hexavalent ion] which results in increased expression of SRGN mRNA (PMID 38479592)
- [zinc chromate results in increased abundance of chromium hexavalent ion] which results in increased expression of SRP14 mRNA (PMID 38479592)
- [zinc chromate results in increased abundance of chromium hexavalent ion] which results in increased expression of SRSF11 mRNA (PMID 38479592)
- [zinc chromate results in increased abundance of chromium hexavalent ion] which results in increased expression of SRXN1 mRNA (PMID 38479592)
- chromium hexavalent ion results in increased phosphorylation of and affects the localization of STAT1 protein (PMID 17078813)
- STAT1 protein affects the reaction [chromium hexavalent ion inhibits the reaction [Nickel results in increased expression of VEGFA mRNA]] (PMID 19403854)
- STAT1 protein affects the reaction [chromium hexavalent ion results in decreased expression of VEGFA mRNA] (PMID 19403854)
- STAT1 protein affects the susceptibility to chromium hexavalent ion (PMID 19403854)
- chromium hexavalent ion results in increased activity of and results in increased phosphorylation of STAT3 protein (PMID 27323401)
- chromium hexavalent ion results in increased phosphorylation of and results in increased activity of and affects the localization of STAT3 protein alternative form (PMID 17078813)
- Luteolin inhibits the reaction [chromium hexavalent ion results in increased expression of STAT3 protein] (PMID 25448439)
- [zinc chromate results in increased abundance of chromium hexavalent ion] which results in increased expression of STC1 mRNA (PMID 38479592)
- [zinc chromate results in increased abundance of chromium hexavalent ion] which results in decreased expression of STIL mRNA (PMID 38479592)
- [zinc chromate results in increased abundance of chromium hexavalent ion] which results in decreased expression of STK32B mRNA (PMID 38479592)
- [zinc chromate results in increased abundance of chromium hexavalent ion] which results in decreased expression of STMN1 mRNA (PMID 38479592)
- [zinc chromate results in increased abundance of chromium hexavalent ion] which results in increased expression of STOM mRNA (PMID 38479592)
- [zinc chromate results in increased abundance of chromium hexavalent ion] which results in decreased expression of SUV39H1 mRNA (PMID 38479592)
- [zinc chromate results in increased abundance of chromium hexavalent ion] which results in increased expression of SVEP1 mRNA (PMID 38479592)
- [zinc chromate results in increased abundance of chromium hexavalent ion] which results in increased expression of SYF2 mRNA (PMID 38479592)
- [zinc chromate results in increased abundance of chromium hexavalent ion] which results in decreased expression of SYNPO2 mRNA (PMID 38479592)
- [zinc chromate results in increased abundance of chromium hexavalent ion] which results in increased expression of SYPL1 mRNA (PMID 38479592)
- [zinc chromate results in increased abundance of chromium hexavalent ion] which results in increased expression of SYT11 mRNA (PMID 38479592)
- [zinc chromate results in increased abundance of chromium hexavalent ion] which results in decreased expression of TACC3 mRNA (PMID 38479592)
- [zinc chromate results in increased abundance of chromium hexavalent ion] which results in increased expression of TAF13 mRNA (PMID 38479592)
- [zinc chromate results in increased abundance of chromium hexavalent ion] which results in increased expression of TAF1D mRNA (PMID 38479592)
- [zinc chromate results in increased abundance of chromium hexavalent ion] which results in increased expression of TAF7 mRNA (PMID 38479592)
- [zinc chromate results in increased abundance of chromium hexavalent ion] which results in decreased expression of TAGLN mRNA (PMID 38479592)
- [zinc chromate results in increased abundance of chromium hexavalent ion] which results in decreased expression of TBC1D22A mRNA (PMID 38479592)
- [zinc chromate results in increased abundance of chromium hexavalent ion] which results in decreased expression of TBC1D5 mRNA (PMID 38479592)
- [zinc chromate results in increased abundance of chromium hexavalent ion] which results in decreased expression of TCF19 mRNA (PMID 38479592)
- [zinc chromate results in increased abundance of chromium hexavalent ion] which results in decreased expression of TCF7L1 mRNA (PMID 38479592)
- [zinc chromate results in increased abundance of chromium hexavalent ion] which results in increased expression of TCIM mRNA (PMID 38479592)
- [zinc chromate results in increased abundance of chromium hexavalent ion] which results in decreased expression of TEAD4 mRNA (PMID 38479592)
- [zinc chromate results in increased abundance of chromium hexavalent ion] which results in decreased expression of TEDC1 mRNA (PMID 38479592)
- [zinc chromate results in increased abundance of chromium hexavalent ion] which results in decreased expression of TEDC2 mRNA (PMID 38479592)
- [zinc chromate results in increased abundance of chromium hexavalent ion] which results in decreased expression of TENM2 mRNA (PMID 38479592)
- [zinc chromate results in increased abundance of chromium hexavalent ion] which results in decreased expression of TENM3 mRNA (PMID 38479592)
- [zinc chromate results in increased abundance of chromium hexavalent ion] which results in increased expression of TENT5A mRNA (PMID 38479592)
- [zinc chromate results in increased abundance of chromium hexavalent ion] which results in decreased expression of TENT5B mRNA (PMID 38479592)
- [zinc chromate results in increased abundance of chromium hexavalent ion] which results in increased expression of TENT5C mRNA (PMID 38479592)
- [zinc chromate results in increased abundance of chromium hexavalent ion] which results in decreased expression of TESMIN mRNA (PMID 38479592)
- [zinc chromate results in increased abundance of chromium hexavalent ion] which results in increased expression of TFB2M mRNA (PMID 38479592)
- [zinc chromate results in increased abundance of chromium hexavalent ion] which results in increased expression of TFPI mRNA (PMID 38479592)
- [zinc chromate results in increased abundance of chromium hexavalent ion] which results in increased expression of TFRC mRNA (PMID 38479592)
- [zinc chromate results in increased abundance of chromium hexavalent ion] which results in increased expression of TG mRNA (PMID 38479592)
- [zinc chromate results in increased abundance of chromium hexavalent ion] which results in increased expression of TGFA mRNA (PMID 38479592)
- [zinc chromate results in increased abundance of chromium hexavalent ion] which results in decreased expression of TGFB1I1 mRNA (PMID 38479592)
- [zinc chromate results in increased abundance of chromium hexavalent ion] which results in decreased expression of TGFB2 mRNA (PMID 38479592)
- [zinc chromate results in increased abundance of chromium hexavalent ion] which results in increased expression of TGFBI mRNA (PMID 38479592)
- [zinc chromate results in increased abundance of chromium hexavalent ion] which results in decreased expression of THAP7 mRNA (PMID 38479592)
- [zinc chromate results in increased abundance of chromium hexavalent ion] which results in decreased expression of THOP1 mRNA (PMID 38479592)
- [zinc chromate results in increased abundance of chromium hexavalent ion] which results in increased expression of THSD1 mRNA (PMID 38479592)
- [zinc chromate results in increased abundance of chromium hexavalent ion] which results in decreased expression of TIMELESS mRNA (PMID 38479592)
- [zinc chromate results in increased abundance of chromium hexavalent ion] which results in increased expression of TIPARP mRNA (PMID 38479592)
- [zinc chromate results in increased abundance of chromium hexavalent ion] which results in decreased expression of TK1 mRNA (PMID 38479592)
- [zinc chromate results in increased abundance of chromium hexavalent ion] which results in decreased expression of TLCD1 mRNA (PMID 38479592)
- [zinc chromate results in increased abundance of chromium hexavalent ion] which results in decreased expression of TLNRD1 mRNA (PMID 38479592)
- [zinc chromate results in increased abundance of chromium hexavalent ion] which results in increased expression of TM9SF2 mRNA (PMID 38479592)
- [zinc chromate results in increased abundance of chromium hexavalent ion] which results in decreased expression of TMCC2 mRNA (PMID 38479592)
- [zinc chromate results in increased abundance of chromium hexavalent ion] which results in increased expression of TMCO1 mRNA (PMID 38479592)
- [zinc chromate results in increased abundance of chromium hexavalent ion] which results in decreased expression of TMCO4 mRNA (PMID 38479592)
- [zinc chromate results in increased abundance of chromium hexavalent ion] which results in decreased expression of TMEM121 mRNA (PMID 38479592)
- [zinc chromate results in increased abundance of chromium hexavalent ion] which results in increased expression of TMEM132C mRNA (PMID 35101437)
- [zinc chromate results in increased abundance of chromium hexavalent ion] which results in increased expression of TMEM171 mRNA (PMID 38479592)
- [zinc chromate results in increased abundance of chromium hexavalent ion] which results in decreased expression of TMEM201 mRNA (PMID 38479592)
- [zinc chromate results in increased abundance of chromium hexavalent ion] which results in increased expression of TMEM208 mRNA (PMID 38479592)
- [zinc chromate results in increased abundance of chromium hexavalent ion] which results in increased expression of TMEM33 mRNA (PMID 38479592)
- [zinc chromate results in increased abundance of chromium hexavalent ion] which results in increased expression of TMEM59 mRNA (PMID 38479592)
- [zinc chromate results in increased abundance of chromium hexavalent ion] which results in decreased expression of TMEM67 mRNA (PMID 38479592)
- [zinc chromate results in increased abundance of chromium hexavalent ion] which results in increased expression of TMEM9B mRNA (PMID 38479592)
- [zinc chromate results in increased abundance of chromium hexavalent ion] which results in decreased expression of TMPO mRNA (PMID 38479592)
- Luteolin inhibits the reaction [chromium hexavalent ion results in increased secretion of TNF protein] (PMID 25448439)
- [zinc chromate results in increased abundance of chromium hexavalent ion] which results in increased expression of TNFRSF10A mRNA (PMID 38479592)
- [zinc chromate results in increased abundance of chromium hexavalent ion] which results in increased expression of TNFRSF10B mRNA (PMID 38479592)
- [zinc chromate results in increased abundance of chromium hexavalent ion] which results in increased expression of TNFRSF10D mRNA (PMID 38479592)
- [zinc chromate results in increased abundance of chromium hexavalent ion] which results in increased expression of TNFSF15 mRNA (PMID 38479592)
- [zinc chromate results in increased abundance of chromium hexavalent ion] which results in increased expression of TNFSF9 mRNA (PMID 38479592)
- [zinc chromate results in increased abundance of chromium hexavalent ion] which results in increased expression of TNKS2 mRNA (PMID 38479592)
- [zinc chromate results in increased abundance of chromium hexavalent ion] which results in increased expression of TOB1 mRNA (PMID 38479592)
- [zinc chromate results in increased abundance of chromium hexavalent ion] which results in increased expression of TOMM70 mRNA (PMID 38479592)
- [zinc chromate results in increased abundance of chromium hexavalent ion] which results in decreased expression of TONSL mRNA (PMID 38479592)
- [zinc chromate results in increased abundance of chromium hexavalent ion] which results in decreased expression of TOX mRNA (PMID 38479592)
- Ascorbic Acid inhibits the reaction [chromium hexavalent ion results in increased phosphorylation of TP53 protein] (PMID 31388677)
- [chromium hexavalent ion binds to TP53 gene] which results in increased mutagenesis of TP53 gene (PMID 22791815)
- [chromium hexavalent ion results in increased abundance of Reactive Oxygen Species] which results in increased activity of TP53 protein (PMID 22886373)
- chromium hexavalent ion results in increased expression of and results in increased phosphorylation of TP53 protein (PMID 31388677)
- chromium hexavalent ion results in increased phosphorylation of and results in increased expression of TP53 protein (PMID 15831465)
- [sodium bichromate results in increased abundance of chromium hexavalent ion] which results in increased activity of TP53 protein (PMID 14971653)
- TP53 protein results in increased susceptibility to chromium hexavalent ion (PMID 10574974, 16166740)
- [zinc chromate results in increased abundance of chromium hexavalent ion] which results in increased expression of TP53INP1 mRNA (PMID 38479592)
- [zinc chromate results in increased abundance of chromium hexavalent ion] which results in decreased expression of TPM1 mRNA (PMID 38479592)
- [zinc chromate results in increased abundance of chromium hexavalent ion] which results in increased expression of TPT1 mRNA (PMID 38479592)
- [zinc chromate results in increased abundance of chromium hexavalent ion] which results in decreased expression of TPX2 mRNA (PMID 38479592)
- [zinc chromate results in increased abundance of chromium hexavalent ion] which results in decreased expression of TRABD mRNA (PMID 38479592)
- [zinc chromate results in increased abundance of chromium hexavalent ion] which results in decreased expression of TRAC mRNA (PMID 38479592)
- [zinc chromate results in increased abundance of chromium hexavalent ion] which results in decreased expression of TRAIP mRNA (PMID 38479592)
- [zinc chromate results in increased abundance of chromium hexavalent ion] which results in increased expression of TRAPPC6B mRNA (PMID 38479592)
- [zinc chromate results in increased abundance of chromium hexavalent ion] which results in decreased expression of TRAPPC9 mRNA (PMID 38479592)
- [zinc chromate results in increased abundance of chromium hexavalent ion] which results in decreased expression of TRBV12-4 mRNA (PMID 38479592)
- [zinc chromate results in increased abundance of chromium hexavalent ion] which results in increased expression of TREM1 mRNA (PMID 38479592)
- [zinc chromate results in increased abundance of chromium hexavalent ion] which results in increased expression of TRIB1 mRNA (PMID 38479592)
- [zinc chromate results in increased abundance of chromium hexavalent ion] which results in increased expression of TRIM2 mRNA (PMID 38479592)
- [zinc chromate results in increased abundance of chromium hexavalent ion] which results in increased expression of TRIM21 mRNA (PMID 38479592)
- [zinc chromate results in increased abundance of chromium hexavalent ion] which results in increased expression of TRIM22 mRNA (PMID 38479592)
- [zinc chromate results in increased abundance of chromium hexavalent ion] which results in increased expression of TRIM38 mRNA (PMID 38479592)
- [zinc chromate results in increased abundance of chromium hexavalent ion] which results in decreased expression of TRIOBP mRNA (PMID 38479592)
- [zinc chromate results in increased abundance of chromium hexavalent ion] which results in decreased expression of TRIP13 mRNA (PMID 38479592)
- [zinc chromate results in increased abundance of chromium hexavalent ion] which results in increased expression of TRMT10C mRNA (PMID 38479592)
- [zinc chromate results in increased abundance of chromium hexavalent ion] which results in decreased expression of TROAP mRNA (PMID 38479592)
- [zinc chromate results in increased abundance of chromium hexavalent ion] which results in decreased expression of TRPC4 mRNA (PMID 38479592)
- [zinc chromate results in increased abundance of chromium hexavalent ion] which results in decreased expression of TRPM2 mRNA (PMID 38479592)
- [zinc chromate results in increased abundance of chromium hexavalent ion] which results in decreased expression of TTC7B mRNA (PMID 38479592)
- [zinc chromate results in increased abundance of chromium hexavalent ion] which results in decreased expression of TTLL12 mRNA (PMID 38479592)
- [zinc chromate results in increased abundance of chromium hexavalent ion] which results in decreased expression of TUBA1B mRNA (PMID 38479592)
- [zinc chromate results in increased abundance of chromium hexavalent ion] which results in decreased expression of TUBB mRNA (PMID 38479592)
- [zinc chromate results in increased abundance of chromium hexavalent ion] which results in decreased expression of TUBB4B mRNA (PMID 38479592)
- [zinc chromate results in increased abundance of chromium hexavalent ion] which results in decreased expression of TWIST2 mRNA (PMID 38479592)
- tris(2-carboxyethyl)phosphine inhibits the reaction [chromium hexavalent ion results in increased oxidation of TXN protein] (PMID 19703554)
- [zinc chromate results in increased abundance of chromium hexavalent ion] which results in increased expression of TXN mRNA (PMID 38479592)
- tris(2-carboxyethyl)phosphine inhibits the reaction [chromium hexavalent ion results in increased oxidation of TXN2 protein] (PMID 19703554)
- [zinc chromate results in increased abundance of chromium hexavalent ion] which results in increased expression of TXNIP mRNA (PMID 38479592)
- [zinc chromate results in increased abundance of chromium hexavalent ion] which results in increased expression of TXNRD1 mRNA (PMID 38479592)
- [zinc chromate results in increased abundance of chromium hexavalent ion] which results in decreased expression of TYMS mRNA (PMID 38479592)
- [zinc chromate results in increased abundance of chromium hexavalent ion] which results in decreased expression of TYSND1 mRNA (PMID 38479592)
- [zinc chromate results in increased abundance of chromium hexavalent ion] which results in decreased expression of U2AF2 mRNA (PMID 38479592)
- [zinc chromate results in increased abundance of chromium hexavalent ion] which results in increased expression of UACA mRNA (PMID 38479592)
- [zinc chromate results in increased abundance of chromium hexavalent ion] which results in decreased expression of UAP1 mRNA (PMID 38479592)
- [zinc chromate results in increased abundance of chromium hexavalent ion] which results in decreased expression of UBE2C mRNA (PMID 38479592)
- [zinc chromate results in increased abundance of chromium hexavalent ion] which results in decreased expression of UBE2S mRNA (PMID 38479592)
- [zinc chromate results in increased abundance of chromium hexavalent ion] which results in decreased expression of UBE2T mRNA (PMID 38479592)
- [zinc chromate results in increased abundance of chromium hexavalent ion] which affects the expression of UBE3D mRNA (PMID 38479592)
- [zinc chromate results in increased abundance of chromium hexavalent ion] which results in decreased expression of UCP2 mRNA (PMID 38479592)
- [zinc chromate results in increased abundance of chromium hexavalent ion] which results in increased expression of UGDH mRNA (PMID 38479592)
- [zinc chromate results in increased abundance of chromium hexavalent ion] which results in decreased expression of UHRF1 mRNA (PMID 38479592)
- [zinc chromate results in increased abundance of chromium hexavalent ion] which results in decreased expression of UNG mRNA (PMID 38479592)
- [zinc chromate results in increased abundance of chromium hexavalent ion] which results in increased expression of UQCRB mRNA (PMID 38479592)
- [zinc chromate results in increased abundance of chromium hexavalent ion] which results in increased expression of UQCRH mRNA (PMID 38479592)
- [zinc chromate results in increased abundance of chromium hexavalent ion] which results in decreased expression of URB2 mRNA (PMID 38479592)
- [zinc chromate results in increased abundance of chromium hexavalent ion] which results in increased expression of USO1 mRNA (PMID 38479592)
- [zinc chromate results in increased abundance of chromium hexavalent ion] which results in increased expression of USP16 mRNA (PMID 38479592)
- [zinc chromate results in increased abundance of chromium hexavalent ion] which results in increased expression of USP38 mRNA (PMID 38479592)
- [zinc chromate results in increased abundance of chromium hexavalent ion] which results in increased expression of UTP25 mRNA (PMID 38479592)
- [zinc chromate results in increased abundance of chromium hexavalent ion] which results in increased expression of VAT1L mRNA (PMID 38479592)
- [zinc chromate results in increased abundance of chromium hexavalent ion] which results in decreased expression of VAV2 mRNA (PMID 38479592)
- [zinc chromate results in increased abundance of chromium hexavalent ion] which results in increased expression of VCPIP1 mRNA (PMID 38479592)
- Acetylcysteine inhibits the reaction [chromium hexavalent ion results in increased expression of VDAC1 mRNA] (PMID 22858589)
- VDAC1 mutant form inhibits the reaction [chromium hexavalent ion results in decreased abundance of Adenosine Triphosphate] (PMID 22858589)
- VDAC1 mutant form inhibits the reaction [chromium hexavalent ion results in increased expression of VDAC1 mRNA] (PMID 22858589, 22858589)
- chromium hexavalent ion inhibits the reaction [Nickel results in increased expression of and results in increased secretion of VEGFA protein] (PMID 19403854)
- chromium hexavalent ion inhibits the reaction [Nickel results in increased expression of VEGFA mRNA] (PMID 19403854)
- Luteolin inhibits the reaction [chromium hexavalent ion results in increased expression of VEGFA protein] (PMID 25448439)
- [zinc chromate results in increased abundance of chromium hexavalent ion] which results in increased expression of VEGFA mRNA (PMID 38479592)
- [zinc chromate results in increased abundance of chromium hexavalent ion] which results in increased expression of WASL mRNA (PMID 38479592)
- [zinc chromate results in increased abundance of chromium hexavalent ion] which results in increased expression of WDR26 mRNA (PMID 38479592)
- [zinc chromate results in increased abundance of chromium hexavalent ion] which results in decreased expression of WDR4 mRNA (PMID 38479592)
- [zinc chromate results in increased abundance of chromium hexavalent ion] which results in decreased expression of WDR5 mRNA (PMID 38479592)
- [zinc chromate results in increased abundance of chromium hexavalent ion] which results in decreased expression of WDR62 mRNA (PMID 38479592)
- [zinc chromate results in increased abundance of chromium hexavalent ion] which results in decreased expression of WDR76 mRNA (PMID 38479592)
- [zinc chromate results in increased abundance of chromium hexavalent ion] which results in increased expression of WHAMM mRNA (PMID 38479592)
- WRN protein mutant form results in increased susceptibility to chromium hexavalent ion (PMID 19487340)
- WRN protein results in decreased susceptibility to chromium hexavalent ion (PMID 20585393)
- [zinc chromate results in increased abundance of chromium hexavalent ion] which results in increased expression of WWTR1 mRNA (PMID 38479592)
- Ascorbic Acid inhibits the reaction [XRCC1 mutant form results in increased susceptibility to chromium hexavalent ion] (PMID 22241526)
- XRCC1 mutant form results in increased susceptibility to chromium hexavalent ion (PMID 22241526)
- XRCC1 protein polymorphism results in increased susceptibility to chromium hexavalent ion (PMID 22642904)
- [zinc chromate results in increased abundance of chromium hexavalent ion] which results in decreased expression of XRCC2 mRNA (PMID 38479592)
- [zinc chromate results in increased abundance of chromium hexavalent ion] which results in decreased expression of XRCC3 mRNA (PMID 38479592)
- [zinc chromate results in increased abundance of chromium hexavalent ion] which results in increased expression of YIPF5 mRNA (PMID 38479592)
